Gluconeogenesis in Leuconostoc mesenteroides subsp. mesenteroides (strain ATCC 8293 / DSM 20343 / BCRC 11652 / CCM 1803 / JCM 6124 / NCDO 523 / NBRC 100496 / NCIMB 8023 / NCTC 12954 / NRRL B-1118 / 37Y)

Class: Carbohydrate biosynthesis

Member: Glucose-6-phosphate isomerase, gene pgi (LEUM_0355), UniProt Q03Z94, EC 5.3.1.9
  alpha-D-glucose 6-phosphate = beta-D-fructose 6-phosphate [RHEA:11816]
  Location: Cytoplasm
  Function: Catalyzes the reversible isomerization of glucose-6-phosphate to fructose-6-phosphate.
  Evidence for the pathway: by sequence model
